Organism: Dictyoglomus thermophilum (strain ATCC 35947 / DSM 3960 / H-6-12)

Sub-pathway: UMP from uracil
Step 1 of 1: Uracil phosphoribosyltransferase, gene upp (DICTH_0653), UniProt B5YDB8, EC 2.4.2.9
  UMP + diphosphate = 5-phospho-alpha-D-ribose 1-diphosphate + uracil [RHEA:13017]
  Cofactors: Mg(2+)
  Regulation: Allosterically activated by GTP.
  Evidence for the pathway: by sequence model

Pathway: UMP biosynthesis via salvage pathway (pyrimidine metabolism) in Dictyoglomus thermophilum (strain ATCC 35947 / DSM 3960 / H-6-12).
